Pathway figure: The pathway of TH-mediated cell motility
Paper: Thyroid hormone enhanced human hepatoma cell motility involves brain-specific serine protease 4 activation via ERK signaling. Cheng-Yi Chen, et al. Mol Cancer. 2014;13:162-162. PMC4087245, Figure 9
Automatic matches of the figure's words to Homo sapiens gene names (unchecked): CDH2, VEGFD, MAPK1, CEBPG, VEGFC, CDH1, PRSS22, CEBPD, EIF2AK3, TREH, CEBPA, CEBPE, VEGFA, CEBPB, MAPK3, PGF, VEGFB

Caption: Schematic representation of the pathway of TH-mediated cell motility. Schematic representation of the pathway of TH-mediated cell motility. Addition of T3 (10 nM) to HepG2-TR α cells activates BSSP4 expression via direct binding of TR proteins to TRE (-609 ~ -594) of the BSSP4 promoter. P-ERK and C/EBPβ were upregulated in the nucleus, and VEGF was highly secreted in the medium of the BSSP4-overexpressed and T3-treated hepatoma cells. EMT-related proteins, such as E-cadherin and N-cadherin, were also influenced by BSSP4. BSSP4 and T3 exerted similar effects to promote cell motility via the EMT process and ERK-C/EBP β-VEGF cascade in hepatoma cells.
